RHEA:37275: L-alanyl-L-glutamine + H2O = L-glutamine + L-alanine

Left side:
- L-alanyl-L-glutamine [Ala-Gln zwitterion]: CHEBI:74387; formula C8H15N3O4, charge 0; SMILES C[C@H]([NH3+])C(=O)N[C@@H](CCC(N)=O)C(=O)[O-]
- H2O [water]: CHEBI:15377; formula H2O, charge 0; SMILES O
Right side:
- L-glutamine [L-glutamine zwitterion]: CHEBI:58359; formula C5H10N2O3, charge 0; SMILES NC(=O)CC[C@H]([NH3+])C(=O)[O-]
- L-alanine [L-alanine zwitterion]: CHEBI:57972; formula C3H7NO2, charge 0; SMILES C[C@H]([NH3+])C(=O)[O-]
Reaction SMILES (left to right): C[C@H]([NH3+])C(=O)N[C@@H](CCC(N)=O)C(=O)[O-].[H]O[H]>>NC(=O)CC[C@H]([NH3+])C(=O)[O-].C[C@H]([NH3+])C(=O)[O-]
Status: approved, chemically balanced.
Cross-references: MetaCyc RXN0-6976
